tetrabromobisphenol A (part 2 of 2)
Homo sapiens, Comparative Toxicogenomics Database, MeSH C020806

- tetrabromobisphenol A results in decreased expression of and results in decreased secretion of RARRES2 protein (PMID 29653259)
- tetrabromobisphenol A affects the localization of and results in decreased activity of RELA protein (PMID 26718265)
- tetrabromobisphenol A inhibits the reaction [Thyroxine binds to SERPINA7 protein] (PMID 16478101)
- tetrabromobisphenol A inhibits the reaction [[Sodium co-treated with SLC10A1 protein] results in increased uptake of Taurocholic Acid] (PMID 27989701)
- tetrabromobisphenol A inhibits the reaction [SLC22A1 protein results in increased uptake of Tetraethylammonium] (PMID 27989701)
- tetrabromobisphenol A inhibits the reaction [SLC22A11 protein results in increased uptake of Thyroxine] (PMID 38761188)
- tetrabromobisphenol A inhibits the reaction [SLC22A2 protein results in increased uptake of Tetraethylammonium] (PMID 27989701)
- tetrabromobisphenol A inhibits the reaction [SLC22A8 protein results in increased uptake of estrone sulfate] (PMID 27989701)
- tetrabromobisphenol A inhibits the reaction [SLC47A1 protein results in increased uptake of Tetraethylammonium] (PMID 27989701)
- tetrabromobisphenol A inhibits the reaction [SLCO1B1 protein results in increased uptake of estrone sulfate] (PMID 27989701)
- tetrabromobisphenol A inhibits the reaction [SLCO1B3 protein results in increased uptake of Fluorescein] (PMID 27989701)
- tetrabromobisphenol A inhibits the reaction [[Estradiol co-treated with Phosphoadenosine Phosphosulfate] results in increased activity of SULT1A1 protein] (PMID 16601080)
- Estradiol inhibits the reaction [[tetrabromobisphenol A co-treated with adenosine 3'-phosphate-5'-phosphate] binds to SULT1E1 protein] (PMID 23959441)
- [tetrabromobisphenol A co-treated with adenosine 3'-phosphate-5'-phosphate] binds to SULT1E1 protein (PMID 23959441)
- tetrabromobisphenol A inhibits the reaction [[Estradiol co-treated with adenosine 3'-phosphate-5'-phosphate] binds to SULT1E1 protein] (PMID 23959441)
- tetrabromobisphenol A binds to and results in increased activity of THRA protein (PMID 22086976, 33049310)
- tetrabromobisphenol A inhibits the reaction [Triiodothyronine binds to THRA protein] (PMID 22086976)
- tetrabromobisphenol A inhibits the reaction [Triiodothyronine results in increased activity of THRA protein] (PMID 15680168, 19672399)
- tetrabromobisphenol A inhibits the reaction [Triiodothyronine binds to THRB protein] (PMID 29409039)
- tetrabromobisphenol A inhibits the reaction [Triiodothyronine results in increased activity of THRB protein] (PMID 15680168, 19457453, 19672399)
- tetrabromobisphenol A promotes the reaction [Antigens, Bacterial results in increased expression of TNF protein] (PMID 30055667)
- tetrabromobisphenol A inhibits the reaction [Thyroxine binds to TTR protein] (PMID 16478101, 16601080, 31077750)
- tetrabromobisphenol A results in increased stability of [TTR protein binds to TTR protein binds to TTR protein binds to TTR protein] (PMID 27093678)
- UGT1A1 protein results in increased glucuronidation of tetrabromobisphenol A (PMID 38182911)
- UGT1A9 protein results in increased glucuronidation of tetrabromobisphenol A (PMID 38182911)

Effects on cell and tissue processes:
- Acetylcysteine inhibits the reaction [tetrabromobisphenol A results in increased activation of protein kinase B activity], in MCF-7 Cells (PMID 30766661)
- diphenyleneiodonium inhibits the reaction [tetrabromobisphenol A results in increased activation of protein kinase B activity], in MCF-7 Cells (PMID 30766661)
- tetrabromobisphenol A results in increased activation of protein kinase B activity, in MCF-7 Cells (PMID 30766661)
- tetrabromobisphenol A results in increased astral microtubule nucleation, in Prostate, Cell Line, Tumor (PMID 27998958)
- tetrabromobisphenol A affects ATP biosynthetic process, in HCT116 Cells (PMID 35435491)
- tetrabromobisphenol A metabolite affects ATP biosynthetic process, in HCT116 Cells (PMID 35435491)
- 4-(6-bromo-1,3-benzodioxol-5-yl)-3a,4,5,9b-3H-cyclopenta(c)quinoline inhibits the reaction [tetrabromobisphenol A affects calcium ion homeostasis], in Breast, Cell Line, Tumor (PMID 28858478)
- tetrabromobisphenol A affects calcium ion homeostasis, in Breast, Cell Line, Tumor (PMID 28858478)
- 4-(6-bromo-1,3-benzodioxol-5-yl)-3a,4,5,9b-3H-cyclopenta(c)quinoline inhibits the reaction [tetrabromobisphenol A results in increased cAMP biosynthetic process], in Breast, Cell Line, Tumor (PMID 28858478)
- tetrabromobisphenol A results in increased cAMP biosynthetic process, in Placenta, Cell Line, Tumor (PMID 25223798)
- tetrabromobisphenol A results in increased cAMP biosynthetic process, in Breast, Cell Line, Tumor (PMID 28858478)
- tetrabromobisphenol A results in decreased cell migration, in Neural Crest, Cells, Cultured (PMID 33969458)
- tetrabromobisphenol A results in decreased cell migration, in Oligodendroglia, Cells, Cultured (PMID 33969458)
- tetrabromobisphenol A results in decreased cell migration, in Neurons, Cells, Cultured (PMID 33969458)
- tetrabromobisphenol A results in decreased cell migration, in Ependymoglial Cells, Cells, Cultured (PMID 33969458)
- 4-(6-bromo-1,3-benzodioxol-5-yl)-3a,4,5,9b-3H-cyclopenta(c)quinoline inhibits the reaction [tetrabromobisphenol A results in increased cell population proliferation], in Ovary, Epithelial Cells, Cell Line, Tumor (PMID 28811233)
- 4-(6-bromo-1,3-benzodioxol-5-yl)-3a,4,5,9b-3H-cyclopenta(c)quinoline inhibits the reaction [tetrabromobisphenol A results in increased cell population proliferation], in Ovary, Granulosa Cells, Cell Line, Tumor (PMID 28811233)
- tetrabromobisphenol A affects cell population proliferation, in MCF-7 Cells (PMID 28616630)
- tetrabromobisphenol A results in increased cell population proliferation, in Ovary, Epithelial Cells, Cell Line, Tumor (PMID 28811233)
- tetrabromobisphenol A results in increased cell population proliferation, in Ovary, Granulosa Cells, Cell Line, Tumor (PMID 28811233)
- tetrabromobisphenol A results in increased cell population proliferation, in Granulosa Cells, Cell Line, Tumor (PMID 29653259)
- tetrabromobisphenol A results in decreased cellular metabolic process, in Neural Crest, Cells, Cultured (PMID 33969458)
- [tetrabromobisphenol A results in increased stability of [TTR protein binds to TTR protein binds to TTR protein binds to TTR protein]] inhibits the reaction [TTR protein results in decreased cellular metabolic process], in Neurons, Cell Line, Tumor (PMID 27093678)
- Acetylcysteine inhibits the reaction [tetrabromobisphenol A results in increased lipid oxidation], in Hepatocytes, Cell Line (PMID 30951941)
- Acetylcysteine inhibits the reaction [[tetrabromobisphenol A results in increased lipid oxidation] which results in increased abundance of Malondialdehyde], in Hepatocytes, Cell Line (PMID 30951941)
- tetrabromobisphenol A results in increased lipid oxidation, in Hepatocytes, Cell Line (PMID 30951941)
- tetrabromobisphenol A results in increased lipid oxidation, in A549 Cells (PMID 30098271)
- [tetrabromobisphenol A results in increased lipid oxidation] which results in increased abundance of Malondialdehyde, in Hepatocytes, Cell Line (PMID 30951941)
- [tetrabromobisphenol A results in increased lipid oxidation] which results in increased abundance of Malondialdehyde, in A549 Cells (PMID 30098271)
- tetrabromobisphenol A results in increased microtubule anchoring at centrosome, in Prostate, Cell Line, Tumor (PMID 27998958)
- tetrabromobisphenol A results in increased mitochondrial depolarization, in Myeloid Progenitor Cells (PMID 31404653)
- 2-chloro-5-nitrobenzanilide promotes the reaction [[tetrabromobisphenol A co-treated with tetrachlorodian] results in increased negative regulation of cell population proliferation], in Hep G2 Cells (PMID 35734227)
- [2-chloro-5-nitrobenzanilide results in increased susceptibility to [tetrabromobisphenol A co-treated with tetrachlorodian]] which results in increased negative regulation of cell population proliferation, in Hep G2 Cells (PMID 35734227)
- [2-chloro-5-nitrobenzanilide results in increased susceptibility to tetrabromobisphenol A] which results in increased negative regulation of cell population proliferation, in Hep G2 Cells (PMID 35734227)
- [ciglitazone results in increased susceptibility to [tetrabromobisphenol A co-treated with tetrachlorodian]] which results in increased negative regulation of cell population proliferation, in Hep G2 Cells (PMID 35734227)
- [tetrabromobisphenol A co-treated with tetrachlorodian] results in increased negative regulation of cell population proliferation, in Hep G2 Cells (PMID 35734227)
- tetrabromobisphenol A results in increased negative regulation of cell population proliferation, in MCF-7 Cells (PMID 30766661)
- tetrabromobisphenol A results in increased negative regulation of cell population proliferation, in Hepatocytes, Cell Line (PMID 30951941)
- tetrabromobisphenol A results in increased negative regulation of cell population proliferation, in A549 Cells (PMID 30098271)
- tetrabromobisphenol A results in increased negative regulation of cell population proliferation, in Hep G2 Cells (PMID 32763284, 35734227)
- [tetrabromobisphenol A results in increased susceptibility to 2-chloro-5-nitrobenzanilide] which results in increased negative regulation of cell population proliferation, in Hep G2 Cells (PMID 35734227)
- [tetrabromobisphenol A affects the localization of NPM1 protein] which results in decreased negative regulation of centrosome duplication, in Prostate, Cell Line, Tumor, Centrosome (PMID 27998958)
- Antigens, Bacterial promotes the reaction [tetrabromobisphenol A results in increased negative regulation of estradiol secretion], in Placenta (PMID 30055667)
- tetrabromobisphenol A results in increased negative regulation of estradiol secretion, in Placenta (PMID 30055667)
- Acetylcysteine inhibits the reaction [tetrabromobisphenol A results in increased negative regulation of mitochondrial membrane potential], in Hepatocytes, Cell Line (PMID 30951941)
- tetrabromobisphenol A results in increased negative regulation of mitochondrial membrane potential, in Hepatocytes, Cell Line (PMID 30951941)
- tetrabromobisphenol A results in increased negative regulation of nitric oxide biosynthetic process, in Human Umbilical Vein Endothelial Cells (PMID 38369087)
- tetrabromobisphenol A results in decreased neuron differentiation, in Fetus, Neural Stem Cells, Cells, Cultured (PMID 33969458)
- [tetrabromobisphenol A co-treated with N-acetylglucosaminono-1,5-lactone O-(phenylcarbamoyl)oxime] results in decreased neuron projection development, in Neural Stem Cells, Cells, Cultured (PMID 31332466)
- tetrabromobisphenol A results in decreased neuron projection development, in Neural Stem Cells, Cells, Cultured (PMID 31332466)
- [tetrabromobisphenol A co-treated with N-acetylglucosaminono-1,5-lactone O-(phenylcarbamoyl)oxime] results in decreased neuron projection extension, in Neural Stem Cells, Cells, Cultured (PMID 31332466)
- tetrabromobisphenol A results in decreased neuron projection extension, in Neural Stem Cells, Cells, Cultured (PMID 31332466)
- ciglitazone inhibits the reaction [[tetrabromobisphenol A co-treated with tetrachlorodian] results in increased neutral lipid biosynthetic process], in Hep G2 Cells (PMID 35734227)
- [tetrabromobisphenol A co-treated with tetrachlorodian] results in increased neutral lipid biosynthetic process, in Hep G2 Cells (PMID 35734227)
- [[tetrabromobisphenol A co-treated with tetrachlorodian] results in increased susceptibility to ciglitazone] which affects neutral lipid biosynthetic process, in Hep G2 Cells (PMID 35734227)
- tetrabromobisphenol A results in decreased oligodendrocyte differentiation, in Fetus, Neural Stem Cells, Cells, Cultured (PMID 33969458)
- Acetylcysteine inhibits the reaction [tetrabromobisphenol A results in increased positive regulation of apoptotic process], in Hepatocytes, Cell Line (PMID 30951941)
- tetrabromobisphenol A results in increased positive regulation of apoptotic process, in Hepatocytes, Cell Line (PMID 30951941)
- tetrabromobisphenol A results in increased positive regulation of cell death, in Placenta, Cell Line, Tumor (PMID 25223798)
- tetrabromobisphenol A results in increased positive regulation of cell death, in Lung, Epithelial Cells, Cell Line (PMID 26718265)
- tetrabromobisphenol A inhibits the reaction [Estradiol results in increased positive regulation of cell population proliferation], in MCF-7 Cells (PMID 26979758)
- tetrabromobisphenol A results in increased positive regulation of cell population proliferation, in MCF-7 Cells (PMID 26979758)
- Fulvestrant inhibits the reaction [tetrabromobisphenol A results in increased positive regulation of centrosome duplication], in Prostate, Cell Line, Tumor (PMID 27998958)
- tetrabromobisphenol A results in increased positive regulation of centrosome duplication, in Prostate, Cell Line, Tumor (PMID 27998958)
- tetrabromobisphenol A results in increased positive regulation of cytolysis, in MCF-7 Cells (PMID 30766661)
- tetrabromobisphenol A results in increased positive regulation of estradiol secretion, in Placenta, Cell Line, Tumor (PMID 25223798)
- tetrabromobisphenol A inhibits the reaction [Estradiol results in increased positive regulation of intracellular estrogen receptor signaling pathway], in Mammary Glands, Human, Cell Line (PMID 25449125)
- tetrabromobisphenol A inhibits the reaction [Estradiol results in increased positive regulation of intracellular estrogen receptor signaling pathway], in MCF-7 Cells (PMID 26979758)
- tetrabromobisphenol A results in increased positive regulation of intracellular estrogen receptor signaling pathway, in MCF-7 Cells (PMID 26979758)
- tetrabromobisphenol A results in increased positive regulation of microtubule polymerization, in Prostate, Cell Line, Tumor (PMID 27998958)
- diphenyleneiodonium inhibits the reaction [tetrabromobisphenol A results in increased positive regulation of NAD(P)H oxidase activity], in MCF-7 Cells (PMID 30766661)
- tetrabromobisphenol A results in increased positive regulation of NAD(P)H oxidase activity, in MCF-7 Cells (PMID 30766661)
- tetrabromobisphenol A results in increased positive regulation of NF-kappaB transcription factor activity, in MCF-7 Cells (PMID 30766661)
- [tetrabromobisphenol A results in increased positive regulation of NF-kappaB transcription factor activity] which results in increased expression of MMP9 mRNA, in MCF-7 Cells (PMID 30766661)
- [tetrabromobisphenol A co-treated with Antigens, Bacterial] results in increased positive regulation of progesterone secretion, in Placenta (PMID 30055667)
- tetrabromobisphenol A results in increased positive regulation of prostaglandin secretion, in Placenta (PMID 30055667)
- [tetrabromobisphenol A results in increased positive regulation of prostaglandin secretion] which results in increased secretion of 8-epi-prostaglandin F2alpha, in Placenta (PMID 30055667)
- tetrabromobisphenol A results in increased positive regulation of protein localization to nucleus, in MCF-7 Cells (PMID 30766661)
- [tetrabromobisphenol A results in increased positive regulation of protein localization to nucleus] which affects the localization of FOS protein, in MCF-7 Cells (PMID 30766661)
- [tetrabromobisphenol A results in increased positive regulation of protein localization to nucleus] which affects the localization of JUN protein, in MCF-7 Cells (PMID 30766661)
- [tetrabromobisphenol A results in increased positive regulation of protein localization to nucleus] which affects the localization of RELA protein, in MCF-7 Cells (PMID 30766661)
- Acetylcysteine inhibits the reaction [tetrabromobisphenol A results in increased positive regulation of reactive oxygen species biosynthetic process], in MCF-7 Cells (PMID 30766661)
- Acetylcysteine inhibits the reaction [tetrabromobisphenol A results in increased positive regulation of reactive oxygen species biosynthetic process], in Hepatocytes, Cell Line (PMID 30951941)
- diphenyleneiodonium inhibits the reaction [tetrabromobisphenol A results in increased positive regulation of reactive oxygen species biosynthetic process], in MCF-7 Cells (PMID 30766661)
- tetrabromobisphenol A results in increased positive regulation of reactive oxygen species biosynthetic process, in MCF-7 Cells (PMID 30766661)
- tetrabromobisphenol A results in increased positive regulation of reactive oxygen species biosynthetic process, in Hepatocytes, Cell Line (PMID 30951941)
- tetrabromobisphenol A results in increased positive regulation of reactive oxygen species biosynthetic process, in A549 Cells (PMID 30098271)
- [tetrabromobisphenol A co-treated with tetrachlorodian] results in increased positive regulation of response to drug, in Hep G2 Cells (PMID 35734227)
- [[tetrabromobisphenol A co-treated with tetrachlorodian] results in increased positive regulation of response to drug] which results in increased susceptibility to 2-chloro-5-nitrobenzanilide, in Hep G2 Cells (PMID 35734227)
- [[tetrabromobisphenol A co-treated with tetrachlorodian] results in increased positive regulation of response to drug] which results in increased susceptibility to ciglitazone, in Hep G2 Cells (PMID 35734227)
- Antigens, Bacterial inhibits the reaction [tetrabromobisphenol A results in increased positive regulation of testosterone secretion], in Placenta (PMID 30055667)
- tetrabromobisphenol A results in increased positive regulation of testosterone secretion, in Placenta (PMID 30055667)
- Nifedipine inhibits the reaction [tetrabromobisphenol A inhibits the reaction [Histamine results in increased vasoconstriction]], in Umbilical Arteries (PMID 35321852)
- Nifedipine inhibits the reaction [tetrabromobisphenol A inhibits the reaction [Potassium Chloride results in increased vasoconstriction]], in Umbilical Arteries (PMID 35321852)
- Nifedipine promotes the reaction [tetrabromobisphenol A inhibits the reaction [Serotonin results in increased vasoconstriction]], in Umbilical Arteries (PMID 35321852)
- Nitroprusside promotes the reaction [tetrabromobisphenol A inhibits the reaction [Histamine results in increased vasoconstriction]], in Umbilical Arteries (PMID 35321852)
- Nitroprusside promotes the reaction [tetrabromobisphenol A inhibits the reaction [Potassium Chloride results in increased vasoconstriction]], in Umbilical Arteries (PMID 35321852)
- Nitroprusside promotes the reaction [tetrabromobisphenol A inhibits the reaction [Serotonin results in increased vasoconstriction]], in Umbilical Arteries (PMID 35321852)
- tetrabromobisphenol A inhibits the reaction [Histamine results in increased vasoconstriction], in Umbilical Arteries (PMID 35321852)
- tetrabromobisphenol A inhibits the reaction [Potassium Chloride results in increased vasoconstriction], in Umbilical Arteries (PMID 35321852)
- tetrabromobisphenol A inhibits the reaction [Serotonin results in increased vasoconstriction], in Umbilical Arteries (PMID 35321852)
